# Lutropin-choriogonadotropic hormone receptor (gene LHCGR, UniProt P22888, HMDBP02152, locus 2p21); also called LH/CG-R, LHR, LSH-R, Luteinizing hormone receptor

Organism: Homo sapiens
Type: enzyme
Location: Cell membrane; Multi-pass membrane protein
General function: Involved in G-protein coupled receptor protein signaling pathway
Specific function: Receptor for lutropin-choriogonadotropic hormone. The activity of this receptor is mediated by G proteins which activate adenylate cyclase
Domains: 7tm_1 (PF00001)

## Pathways
Intracellular Signalling Through LHCGR Receptor and Luteinizing Hormone/Choriogonadotropin (SMP00338)

## Associated metabolites
Goserelin (PMID 17139284, 17016423, 20053189); Cetrorelix (PMID 17139284, 17016423, 11943741)

## Gene Ontology
Component: cell part; integral to membrane; intrinsic to membrane; membrane part
Function: luteinizing hormone receptor activity; g-protein coupled receptor activity; protein-hormone receptor activity; transmembrane receptor activity; receptor activity; signal transducer activity; molecular transducer activity
Process: g-protein coupled receptor protein signaling pathway; cell surface receptor linked signaling pathway; signaling pathway; signaling

## References
PMID 15815621, PMID 16959974, PMID 2293030, PMID 8747461, PMID 2244890, PMID 1922095, PMID 7556872, PMID 9858858, PMID 15539429, PMID 11134146, PMID 11391350, PMID 12050206, PMID 12679452, PMID 7692306, PMID 8281137, PMID 7757065, PMID 7714085, PMID 7629248, PMID 7719343, PMID 8829636, PMID 8929952, PMID 8559204, PMID 9215288, PMID 10215412, PMID 9467560, PMID 9626144, PMID 9661624, PMID 9851790, PMID 9514160, PMID 9626653, PMID 10580072, PMID 15372531, PMID 15472221, PMID 19551906